spasmus nutans
Organism: Homo sapiens
Source: DisGeNet, disease

Members (6):
- CRH, HSD17B4, POMC, TSC1, TSC2, UPB1